MNXR168469: RXN-9140.c

Reaction: D-sedoheptulose 7-phosphate (MNXM733314) = 2-epi-5-epi-valiolone (MNXM9820) + phosphate (MNXM9)
Mass and charge balanced.
Compounds:
- D-sedoheptulose 7-phosphate (MNXM733314; chebi:57483), C7H13O10P, charge -2, SMILES O=C(CO)[C@@H](O)[C@H](O)[C@H](O)[C@H](O)COP(=O)([O-])[O-]
- 2-epi-5-epi-valiolone (MNXM9820; chebi:84187), C7H12O6, charge 0, SMILES O=C1C[C@@](O)(CO)[C@@H](O)[C@H](O)[C@@H]1O
- phosphate (MNXM9; chebi:43474), HO4P, charge -2, SMILES [H]OP(=O)([O-])[O-]
EC numbers: 4.2.3.152 (2-epi-5-epi-valiolone synthase)

The same reaction in each source database:
- Rhea 44184: D-sedoheptulose 7-phosphate = 2-epi-5-epi-valiolone + phosphate
- ModelSEED rxn25385 (RXN-9140.c): Sedoheptulose7-phosphate = Phosphate + 2-epi-5-epi-valiolone
